NrdR - Oceanospirillales/Alteromonadales
Oceanospirillales/Alteromonadales, RegPrecise 3

Biological process: Deoxyribonucleotide biosynthesis
Effector: Deoxyribonucleotides
Regulator family: NrdR
Regulator type: Transcription factor
Regulation mode: repressor
Genomes: Marinobacter aqueolei (4 genes); Saccharophagus degradans 2-40 (3 genes); Oceanobacter sp. RED65 (3 genes); Oceanospirillum sp. MED92 (3 genes); Marinobacter sp. ELB17 (4 genes); Chromohalobacter salexigens DSM 3043 (2 genes); Reinekea sp. MED297 (4 genes); Hahella chejuensis KCTC 2396 (4 genes); Teredinibacter turnerae T7901 (4 genes); Alcanivorax borkumensis SK2 (2 genes); Marinomonas sp. MWYL1 (3 genes); Cellvibrio japonicus Ueda107 (2 genes)
Most common sites: CCGCATTATCTTGTAT, CGGCCCTATATAGTGA, CTACCATATATTGTGA, ACACTATATCCTGTTA, AGCCCATATATAGGGT, ACACCATATATAGTGA

Regulated gene orthologs, most conserved first:
- nrdA (Ribonucleotide reductase of class Ia (aerobic), alpha subunit (EC 1.17.4.1)): 12 of 12 genomes (Maqu_3857, Sde_2458, RED65_10534, MED92_15538, MELB17_00905, Csal_0668, MED297_18987, HCH_06929, TERTU_0730, ABO_0711, Mmwyl1_2996, CJA_1569)
- nrdB (Ribonucleotide reductase of class Ia (aerobic), beta subunit (EC 1.17.4.1)): 12 of 12 genomes (Maqu_3856, Sde_2459, RED65_10539, MED92_15533, MELB17_00910, Csal_0667, MED297_18982, HCH_06928, TERTU_0729, ABO_0710, Mmwyl1_2997, CJA_1568)
- nrdJa (Ribonucleotide reductase of class II (coenzyme B12-dependent) (EC 1.17.4.1)): 5 of 12 genomes (Maqu_1085, MELB17_11133, MED297_14097, HCH_04895, TERTU_1637)
- yfaE (Ferredoxin): 3 of 12 genomes (RED65_10544, MED92_15528, Mmwyl1_2998)
